Organism: Homo sapiens

Regulation collected from pathway and interaction resources:
1. AR (Androgen receptor) regulates transcription of [this gene product] [HTRIdb; PMID 20610535]
2. FOXP3 (Forkhead box protein P3) regulates transcription of [this gene product] [HTRIdb; PMID 20554955]

Intercellular roles and location: intracellular
NetPath pathways: Wnt

Target: MESD
Identifier: Q14696
Protein name: LRP chaperone MESD